Melatonin (part 4 of 5)
Rattus norvegicus, Comparative Toxicogenomics Database, MeSH D008550

- Melatonin inhibits the reaction [Carbon Tetrachloride results in increased collagen biosynthetic process], in Liver (PMID 26882442)
- Melatonin inhibits the reaction [Doxorubicin results in increased collagen fibril organization], in Heart (PMID 35093381)
- Verteporfin inhibits the reaction [Melatonin inhibits the reaction [Doxorubicin results in increased collagen fibril organization]], in Heart (PMID 35093381)
- Melatonin inhibits the reaction [Aluminum Chloride results in increased creatinine metabolic process], in Serum (PMID 35526705)
- Melatonin inhibits the reaction [[Aluminum Chloride results in increased creatinine metabolic process] which results in increased abundance of Creatinine], in Serum (PMID 35526705)
- Melatonin promotes the reaction [Zinc Sulfate inhibits the reaction [Aluminum Chloride results in increased creatinine metabolic process]], in Serum (PMID 35526705)
- Melatonin promotes the reaction [Zinc Sulfate inhibits the reaction [[Aluminum Chloride results in increased creatinine metabolic process] which results in increased abundance of Creatinine]], in Serum (PMID 35526705)
- Zinc Sulfate promotes the reaction [Melatonin inhibits the reaction [Aluminum Chloride results in increased creatinine metabolic process]], in Serum (PMID 35526705)
- Zinc Sulfate promotes the reaction [Melatonin inhibits the reaction [[Aluminum Chloride results in increased creatinine metabolic process] which results in increased abundance of Creatinine]], in Serum (PMID 35526705)
- Melatonin inhibits the reaction [decabromobiphenyl ether results in decreased dendritic spine], in CA1 Region, Hippocampal (PMID 39788477)
- Melatonin inhibits the reaction [[Methotrexate results in increased detection of oxidative stress] which results in increased peptidyl-arginine methylation, to asymmetrical-dimethyl arginine], in Liver (PMID 36890697)
- Melatonin inhibits the reaction [[Monocrotaline results in increased detection of oxidative stress] which results in decreased glutathione transferase activity], in Liver (PMID 37350538)
- Melatonin inhibits the reaction [[Monocrotaline results in increased detection of oxidative stress] which results in increased abundance of Malondialdehyde], in Liver (PMID 37350538)
- Melatonin inhibits the reaction [[Monocrotaline results in increased detection of oxidative stress] which results in increased abundance of Reactive Oxygen Species], in Liver (PMID 37350538)
- Melatonin inhibits the reaction [[Monocrotaline results in increased detection of oxidative stress] which results in increased abundance of Reactive Oxygen Species], in Liver, Capillaries, Endothelial Cells, Cells, Cultured, Intracellular Space (PMID 37350538)
- Melatonin inhibits the reaction [[sodium arsenite results in increased abundance of Arsenic] which results in increased detection of oxidative stress], in Aorta (PMID 35598369)
- Melatonin inhibits the reaction [[[sodium arsenite results in increased abundance of Arsenic] which results in increased detection of oxidative stress] which results in decreased abundance of Glutathione], in Liver (PMID 38229313)
- Melatonin inhibits the reaction [[[sodium arsenite results in increased abundance of Arsenic] which results in increased detection of oxidative stress] which results in increased abundance of Malondialdehyde], in Liver (PMID 38229313)
- Melatonin inhibits the reaction [Tenofovir results in increased detection of oxidative stress] (PMID 33146023)
- SIRT3 protein affects the reaction [Melatonin inhibits the reaction [[Monocrotaline results in increased detection of oxidative stress] which results in increased abundance of Reactive Oxygen Species]], in Liver, Capillaries, Endothelial Cells, Cells, Cultured, Intracellular Space (PMID 37350538)
- Melatonin inhibits the reaction [[Cyclophosphamide affects estrogen metabolic process] which results in decreased abundance of Estradiol], in Serum (PMID 36154502)
- Melatonin inhibits the reaction [Aluminum Chloride results in decreased exploration behavior] (PMID 35526705)
- Melatonin promotes the reaction [Zinc Sulfate inhibits the reaction [Aluminum Chloride results in decreased exploration behavior]] (PMID 35526705)
- Zinc Sulfate promotes the reaction [Melatonin inhibits the reaction [Aluminum Chloride results in decreased exploration behavior]] (PMID 35526705)
- Melatonin inhibits the reaction [Dronabinol results in decreased flagellated sperm motility], in Spermatogonia (PMID 29454037)
- Melatonin results in increased flagellated sperm motility, in Spermatogonia (PMID 29454037)
- Melatonin inhibits the reaction [Carbon Tetrachloride results in increased glutamate dehydrogenase (NAD+) activity], in Serum (PMID 26882442)
- Melatonin inhibits the reaction [bisphenol A results in decreased glutathione biosynthetic process], in Cerebrum (PMID 25454643)
- Melatonin inhibits the reaction [Carbon Tetrachloride results in increased glutathione biosynthetic process], in Liver (PMID 26882442)
- Melatonin inhibits the reaction [[Phenytoin co-treated with Phenobarbital] results in decreased glutathione biosynthetic process], in Hepatocytes (PMID 24493665)
- Melatonin inhibits the reaction [Propoxur results in decreased glutathione biosynthetic process], in Brain (PMID 24733834)
- Melatonin inhibits the reaction [[Carbon Tetrachloride affects glutathione metabolic process] which results in decreased abundance of Glutathione], in Liver (PMID 23374533)
- Melatonin inhibits the reaction [[Dietary Fats co-treated with Ethanol] results in increased glutathione metabolic process], in Hippocampus (PMID 30372842)
- Melatonin inhibits the reaction [[[Dietary Fats co-treated with Ethanol] results in increased glutathione metabolic process] which results in decreased abundance of Glutathione], in Hippocampus (PMID 30372842)
- Melatonin inhibits the reaction [Dietary Fats results in increased glutathione metabolic process], in Hippocampus (PMID 30372842)
- Melatonin inhibits the reaction [[Dietary Fats results in increased glutathione metabolic process] which results in decreased abundance of Glutathione], in Hippocampus (PMID 30372842)
- Melatonin inhibits the reaction [Ethanol results in increased glutathione metabolic process], in Hippocampus (PMID 30372842)
- Melatonin inhibits the reaction [[Ethanol results in increased glutathione metabolic process] which results in decreased abundance of Glutathione], in Hippocampus (PMID 30372842)
- Melatonin inhibits the reaction [sodium arsenite affects glutathione metabolic process], in Liver (PMID 16931443)
- Melatonin inhibits the reaction [sodium arsenite affects glutathione metabolic process], in Kidney (PMID 16931443)
- Melatonin inhibits the reaction [[[sodium arsenite results in increased abundance of Arsenic] which affects glutathione metabolic process] which results in decreased abundance of Glutathione], in Aorta (PMID 35598369)
- Melatonin inhibits the reaction [Streptozocin affects glutathione metabolic process], in Liver (PMID 26286521)
- Melatonin inhibits the reaction [[Streptozocin affects glutathione metabolic process] which results in decreased abundance of Glutathione], in Liver (PMID 26286521)
- Melatonin inhibits the reaction [Doxorubicin results in decreased glutathione peroxidase activity], in Heart, Myoblasts, Cell Line (PMID 35093381)
- Melatonin inhibits the reaction [Doxorubicin results in decreased glutathione peroxidase activity], in Heart (PMID 35093381)
- Melatonin inhibits the reaction [Streptozocin results in decreased glutathione peroxidase activity], in Brain (PMID 31833155)
- Melatonin metabolite inhibits the reaction [Streptozocin results in decreased glutathione peroxidase activity], in Brain (PMID 31833155)
- Verteporfin inhibits the reaction [Melatonin inhibits the reaction [Doxorubicin results in decreased glutathione peroxidase activity]], in Heart (PMID 35093381)
- Melatonin inhibits the reaction [Monocrotaline results in decreased glutathione transferase activity], in Liver (PMID 37350538)
- Melatonin promotes the reaction [Zinc Sulfate inhibits the reaction [Aluminum Chloride results in decreased grooming behavior]] (PMID 35526705)
- [Melatonin co-treated with Folic Acid] inhibits the reaction [[Carbon Tetrachloride affects hydrogen peroxide biosynthetic process] which results in increased abundance of Hydrogen Peroxide], in Blood (PMID 23374533)
- Melatonin inhibits the reaction [Carbon Tetrachloride results in increased L-aspartate:2-oxoglutarate aminotransferase activity], in Serum (PMID 26882442)
- Melatonin inhibits the reaction [[sodium arsenite results in increased abundance of Arsenic] which results in increased L-aspartate:2-oxoglutarate aminotransferase activity], in Serum (PMID 38229313)
- Melatonin inhibits the reaction [[sodium arsenite results in increased abundance of Arsenic] which results in increased leukocyte migration involved in inflammatory response], in Aorta (PMID 35598369)
- Melatonin inhibits the reaction [[sodium arsenite results in increased abundance of Arsenic] which results in increased leukocyte migration involved in inflammatory response], in Liver (PMID 38229313)
- luzindole inhibits the reaction [Melatonin results in decreased leukocyte tethering or rolling], in Leukocytes (PMID 11711054)
- Melatonin results in decreased leukocyte tethering or rolling, in Leukocytes (PMID 11711054)
- 8-Bromo Cyclic Adenosine Monophosphate inhibits the reaction [Melatonin inhibits the reaction [Isoproterenol results in increased lipid catabolic process]], in Abdomen, Adipocytes, Cells, Cultured (PMID 11517154)
- [Folic Acid co-treated with Melatonin] inhibits the reaction [[Carbon Tetrachloride affects lipid catabolic process] which results in increased abundance of Malondialdehyde], in Liver (PMID 23374533)
- Melatonin inhibits the reaction [[Aluminum Chloride affects lipid catabolic process] which results in increased abundance of Malondialdehyde], in Hippocampus (PMID 33130240)
- Melatonin inhibits the reaction [bisphenol A results in increased lipid catabolic process], in Cerebrum (PMID 25454643)
- Melatonin inhibits the reaction [Cadmium Chloride results in increased lipid catabolic process], in Pituitary Gland (PMID 23085516)
- Melatonin inhibits the reaction [Carbon Tetrachloride results in increased lipid catabolic process], in Liver (PMID 26882442)
- Melatonin inhibits the reaction [[Doxorubicin affects lipid catabolic process] which results in increased abundance of Malondialdehyde], in Serum (PMID 35093381)
- Melatonin inhibits the reaction [[Galactose affects lipid catabolic process] which results in increased abundance of Malondialdehyde], in Hippocampus (PMID 34673010)
- Melatonin inhibits the reaction [Isoproterenol results in increased lipid catabolic process], in Abdomen, Adipocytes, Cells, Cultured (PMID 11517154)
- Melatonin inhibits the reaction [[Streptozocin affects lipid catabolic process] which results in increased abundance of Malondialdehyde], in Brain (PMID 31833155)
- Melatonin metabolite inhibits the reaction [[Streptozocin affects lipid catabolic process] which results in increased abundance of Malondialdehyde], in Brain (PMID 31833155)
- N-(2-(1-naphthalenyl)ethyl)cyclobutanecarboxamide inhibits the reaction [Melatonin inhibits the reaction [Isoproterenol results in increased lipid catabolic process]], in Abdomen, Adipocytes, Cells, Cultured (PMID 11517154)
- Pertussis Toxin inhibits the reaction [Melatonin inhibits the reaction [Isoproterenol results in increased lipid catabolic process]], in Abdomen, Adipocytes, Cells, Cultured (PMID 11517154)
- Verteporfin inhibits the reaction [Melatonin inhibits the reaction [[Doxorubicin affects lipid catabolic process] which results in increased abundance of Malondialdehyde]], in Serum (PMID 35093381)
- Melatonin inhibits the reaction [Aluminum Chloride results in increased lipid oxidation], in Liver (PMID 35526705)
- Melatonin inhibits the reaction [Aluminum Chloride results in increased lipid oxidation], in Kidney (PMID 35526705)
- Melatonin inhibits the reaction [Aluminum Chloride results in increased lipid oxidation], in Brain (PMID 35526705)
- Melatonin inhibits the reaction [[Aluminum Chloride results in increased lipid oxidation] which results in increased abundance of Malondialdehyde], in Liver (PMID 35526705)
- Melatonin inhibits the reaction [[Aluminum Chloride results in increased lipid oxidation] which results in increased abundance of Malondialdehyde], in Kidney (PMID 35526705)
- Melatonin inhibits the reaction [[Aluminum Chloride results in increased lipid oxidation] which results in increased abundance of Malondialdehyde], in Brain (PMID 35526705)
- Melatonin inhibits the reaction [[Dietary Fats co-treated with Ethanol] results in increased lipid oxidation], in Hippocampus (PMID 30372842)
- Melatonin inhibits the reaction [[[Dietary Fats co-treated with Ethanol] results in increased lipid oxidation] which results in increased abundance of Malondialdehyde], in Hippocampus (PMID 30372842)
- Melatonin inhibits the reaction [Dietary Fats results in increased lipid oxidation], in Hippocampus (PMID 30372842)
- Melatonin inhibits the reaction [[Dietary Fats results in increased lipid oxidation] which results in increased abundance of Malondialdehyde], in Hippocampus (PMID 30372842)
- Melatonin inhibits the reaction [Ethanol results in increased lipid oxidation], in Hippocampus (PMID 30372842)
- Melatonin inhibits the reaction [[Ethanol results in increased lipid oxidation] which results in increased abundance of Malondialdehyde], in Hippocampus (PMID 30372842)
- Melatonin inhibits the reaction [[[sodium arsenite results in increased abundance of Arsenic] which results in increased lipid oxidation] which results in increased abundance of Malondialdehyde], in Aorta (PMID 35598369)
- Melatonin inhibits the reaction [[[sodium arsenite results in increased abundance of Arsenic] which results in increased lipid oxidation] which results in increased abundance of Malondialdehyde], in Liver (PMID 38229313)
- Melatonin inhibits the reaction [sodium arsenite results in increased lipid oxidation], in Testis (PMID 24318767)
- Melatonin inhibits the reaction [[sodium arsenite results in increased lipid oxidation] which results in increased abundance of Malondialdehyde], in Testis (PMID 24318767)
- Melatonin inhibits the reaction [Streptozocin results in increased lipid oxidation], in Liver (PMID 26286521)
- Melatonin inhibits the reaction [[Streptozocin results in increased lipid oxidation] which results in increased abundance of Malondialdehyde], in Liver (PMID 26286521)
- Melatonin promotes the reaction [Zinc Sulfate inhibits the reaction [Aluminum Chloride results in increased lipid oxidation]], in Liver (PMID 35526705)
- Melatonin promotes the reaction [Zinc Sulfate inhibits the reaction [Aluminum Chloride results in increased lipid oxidation]], in Kidney (PMID 35526705)
- Melatonin promotes the reaction [Zinc Sulfate inhibits the reaction [Aluminum Chloride results in increased lipid oxidation]], in Brain (PMID 35526705)
- Melatonin promotes the reaction [Zinc Sulfate inhibits the reaction [[Aluminum Chloride results in increased lipid oxidation] which results in increased abundance of Malondialdehyde]], in Liver (PMID 35526705)
- Melatonin promotes the reaction [Zinc Sulfate inhibits the reaction [[Aluminum Chloride results in increased lipid oxidation] which results in increased abundance of Malondialdehyde]], in Kidney (PMID 35526705)
- Melatonin promotes the reaction [Zinc Sulfate inhibits the reaction [[Aluminum Chloride results in increased lipid oxidation] which results in increased abundance of Malondialdehyde]], in Brain (PMID 35526705)
- Zinc Sulfate promotes the reaction [Melatonin inhibits the reaction [Aluminum Chloride results in increased lipid oxidation]], in Liver (PMID 35526705)
- Zinc Sulfate promotes the reaction [Melatonin inhibits the reaction [Aluminum Chloride results in increased lipid oxidation]], in Kidney (PMID 35526705)
- Zinc Sulfate promotes the reaction [Melatonin inhibits the reaction [Aluminum Chloride results in increased lipid oxidation]], in Brain (PMID 35526705)
- Zinc Sulfate promotes the reaction [Melatonin inhibits the reaction [[Aluminum Chloride results in increased lipid oxidation] which results in increased abundance of Malondialdehyde]], in Liver (PMID 35526705)
- Zinc Sulfate promotes the reaction [Melatonin inhibits the reaction [[Aluminum Chloride results in increased lipid oxidation] which results in increased abundance of Malondialdehyde]], in Kidney (PMID 35526705)
- Zinc Sulfate promotes the reaction [Melatonin inhibits the reaction [[Aluminum Chloride results in increased lipid oxidation] which results in increased abundance of Malondialdehyde]], in Brain (PMID 35526705)
- Melatonin inhibits the reaction [decabromobiphenyl ether results in decreased locomotory exploration behavior] (PMID 39788477)
- Melatonin inhibits the reaction [Methamphetamine results in decreased maintenance of blood-brain barrier], in Brain, Microvessels, Endothelial Cells, Cells, Cultured (PMID 28223141)
- 11-nor-delta(9)-tetrahydrocannabinol-9-carboxylic acid inhibits the reaction [[Norepinephrine results in increased melatonin biosynthetic process] which results in increased abundance of Melatonin], in Pineal Gland (PMID 16805813)
- [beta-N-methylamino-L-alanine results in decreased melatonin biosynthetic process] which results in decreased abundance of Melatonin, in Serum (PMID 29528516)
- [beta-N-methylamino-L-alanine results in decreased melatonin biosynthetic process] which results in decreased secretion of Melatonin, in Pineal Gland (PMID 29528516)
- Cannabidiol inhibits the reaction [[Norepinephrine results in increased melatonin biosynthetic process] which results in increased abundance of Melatonin], in Pineal Gland (PMID 16805813)
- Cannabinol inhibits the reaction [[Norepinephrine results in increased melatonin biosynthetic process] which results in increased abundance of Melatonin], in Pineal Gland (PMID 16805813)
- LY 341495 inhibits the reaction [[beta-N-methylamino-L-alanine results in decreased melatonin biosynthetic process] which results in decreased secretion of Melatonin], in Pineal Gland (PMID 29528516)
- [Norepinephrine results in increased melatonin biosynthetic process] which results in increased abundance of Melatonin, in Pineal Gland (PMID 16805813)
- Tetradecanoylphorbol Acetate inhibits the reaction [[beta-N-methylamino-L-alanine results in decreased melatonin biosynthetic process] which results in decreased secretion of Melatonin], in Pineal Gland (PMID 29528516)
- [Alcohols affects melatonin metabolic process] which results in decreased abundance of Melatonin, in Body Regions (PMID 36572547)
- [sodium arsenite affects melatonin metabolic process] which affects the abundance of Melatonin, in Serum (PMID 37624196)
- Melatonin inhibits the reaction [[Aluminum co-treated with Ascorbic Acid co-treated with ferric chloride] results in increased membrane lipid catabolic process], in Synaptosomes (PMID 12755500)
- Melatonin inhibits the reaction [Benzene results in increased membrane lipid catabolic process], in Liver, Microsomes (PMID 20338863)
- Melatonin inhibits the reaction [Benzene results in increased membrane lipid catabolic process], in Liver, Mitochondria (PMID 20338863)
- Melatonin inhibits the reaction [Carbon Tetrachloride results in increased membrane lipid catabolic process], in Liver (PMID 8609590)
- Melatonin inhibits the reaction [Carbon Tetrachloride results in increased membrane lipid catabolic process], in Kidney (PMID 8609590)
- Melatonin inhibits the reaction [Ceruletide results in increased membrane lipid catabolic process], in Stomach (PMID 10573371)
- Melatonin inhibits the reaction [Ceruletide results in increased membrane lipid catabolic process], in Pancreas (PMID 10573371)
- Melatonin inhibits the reaction [Ceruletide results in increased membrane lipid catabolic process], in Intestine, Small (PMID 10573371)
- Melatonin inhibits the reaction [Chlorodiphenyl (54% Chlorine) results in increased membrane lipid catabolic process], in Hippocampus (PMID 19389042)
- Melatonin inhibits the reaction [Chlorodiphenyl (54% Chlorine) results in increased membrane lipid catabolic process], in Cerebral Cortex (PMID 19389042)
- Melatonin inhibits the reaction [Chlorodiphenyl (54% Chlorine) results in increased membrane lipid catabolic process], in Cerebellum (PMID 19389042)
- Melatonin inhibits the reaction [Diquat results in increased membrane lipid catabolic process], in Liver (PMID 16635020)
- Melatonin inhibits the reaction [Gentamicins results in increased membrane lipid catabolic process], in Kidney Cortex (PMID 10759677)
- Melatonin inhibits the reaction [Haloperidol results in increased membrane lipid catabolic process] (PMID 12543230)
- Melatonin inhibits the reaction [Hydrogen Peroxide results in increased membrane lipid catabolic process], in Cerebral Cortex (PMID 8609595)
- Melatonin inhibits the reaction [Hydrogen Peroxide results in increased membrane lipid catabolic process], in Cerebellum (PMID 8609595)
- Melatonin inhibits the reaction [Hydrogen Peroxide results in increased membrane lipid catabolic process], in Hippocampus (PMID 8609595)
- Melatonin inhibits the reaction [Hydrogen Peroxide results in increased membrane lipid catabolic process], in Hypothalamus (PMID 8609595)
- Melatonin inhibits the reaction [Hydrogen Peroxide results in increased membrane lipid catabolic process], in Corpus Striatum (PMID 8609595)
- Melatonin inhibits the reaction [[Iron co-treated with Ascorbic Acid] results in increased membrane lipid catabolic process], in Testis, Microsomes (PMID 12531249, 18758914)
- Melatonin inhibits the reaction [[Iron co-treated with Ascorbic Acid] results in increased membrane lipid catabolic process], in Testis, Mitochondria (PMID 12531249, 18758914)
- Melatonin inhibits the reaction [Iron results in increased membrane lipid catabolic process], in Corpus Striatum (PMID 10802221)
- Melatonin inhibits the reaction [Iron results in increased membrane lipid catabolic process], in Cerebral Cortex (PMID 10802221)
- Melatonin inhibits the reaction [Kainic Acid results in increased membrane lipid catabolic process], in Cerebral Cortex (PMID 7672513)
- Melatonin inhibits the reaction [Kainic Acid results in increased membrane lipid catabolic process], in Cerebellum (PMID 7672513)
- Melatonin inhibits the reaction [Kainic Acid results in increased membrane lipid catabolic process], in Hippocampus (PMID 12562500, 7672513)
- Melatonin inhibits the reaction [Kainic Acid results in increased membrane lipid catabolic process], in Hypothalamus (PMID 7672513)
- Melatonin inhibits the reaction [Kainic Acid results in increased membrane lipid catabolic process], in Corpus Striatum (PMID 7672513)
- Melatonin inhibits the reaction [Methionine results in increased membrane lipid catabolic process], in Plasma (PMID 16213988)
- Melatonin inhibits the reaction [Methionine results in increased membrane lipid catabolic process], in Brain (PMID 16181111, 16213988)
- Melatonin inhibits the reaction [Methionine results in increased membrane lipid catabolic process], in Hippocampus (PMID 15882843)
- Melatonin inhibits the reaction [Nitric Oxide results in increased membrane lipid catabolic process], in Retina, Cells (PMID 10496149)
- Melatonin inhibits the reaction [ochratoxin A results in increased membrane lipid catabolic process], in Liver (PMID 11701387)
- Melatonin inhibits the reaction [ochratoxin A results in increased membrane lipid catabolic process], in Kidney (PMID 11701387)
- Melatonin inhibits the reaction [Quinolinic Acid results in increased membrane lipid catabolic process], in Brain (PMID 10646692)
- Melatonin inhibits the reaction [sodium arsenite affects membrane lipid catabolic process], in Kidney (PMID 16931443)
- Melatonin inhibits the reaction [sodium arsenite affects membrane lipid catabolic process], in Liver (PMID 16931443)
- Melatonin inhibits the reaction [sodium arsenite results in increased membrane lipid catabolic process], in Substantia Nigra (PMID 17645694)
- Melatonin inhibits the reaction [sodium arsenite results in increased membrane lipid catabolic process], in Brain (PMID 20633106)
- Melatonin inhibits the reaction [Streptozocin results in increased membrane lipid catabolic process], in Blood (PMID 11589752)
- Melatonin inhibits the reaction [Streptozocin results in increased membrane lipid catabolic process], in Testis (PMID 16752005)
- Melatonin inhibits the reaction [Triiodothyronine, Reverse results in increased membrane lipid catabolic process], in Heart (PMID 17198541)
- Melatonin inhibits the reaction [Zinc results in increased membrane lipid catabolic process], in Brain (PMID 11165868)
- Melatonin results in decreased membrane lipid catabolic process, in Brain (PMID 12220326, 12955582)
- Melatonin results in decreased membrane lipid catabolic process, in Kidney (PMID 12670883, 15013362)
- Melatonin results in decreased membrane lipid catabolic process, in Liver (PMID 12614476)
- Melatonin results in decreased membrane lipid catabolic process (PMID 18421916)
- Melatonin results in decreased membrane lipid catabolic process, in Spinal Cord (PMID 18407497)
- Melatonin results in decreased membrane lipid catabolic process, in Skin (PMID 16635018)
- Melatonin results in decreased membrane lipid catabolic process, in Hippocampus (PMID 16898263)
- Melatonin results in decreased membrane lipid catabolic process, in Cerebral Cortex (PMID 16898263)
- Melatonin results in decreased membrane lipid catabolic process, in Sciatic Nerve (PMID 17503055)
- Vitamin E promotes the reaction [Melatonin inhibits the reaction [Nitric Oxide results in increased membrane lipid catabolic process]], in Retina, Cells (PMID 10496149)
